Pathway figure: EGFR family members contribute to cell survival through multiple mechanisms
Paper: EGFR Family Members’ Regulation of Autophagy Is at a Crossroads of Cell Survival and Death in Cancer. Elizabeth Henson, et al. Cancers (Basel). 2017 Apr;9(4):27. PMC5406702, Figure 1

Caption: EGFR family members contribute to cell survival through multiple mechanisms. EGFR family members activate three of the major signaling pathways for cell survival including the RAS/MAPK pathway, the JAK/STAT pathway, and the PI3K/AKT pathway. Downstream signaling increases transcription levels of survival proteins, including Mcl-1 and Elk-1. It has also been shown that EGFR can translocate directly to the nucleus and activate transcription of survival genes. Finally, equilibrium between recycling EGFR back to the cell surface and sending it to the lysosome for degradation balances continued signaling.
